Pathway figure: CCL5-VEGF-A signaling pathway in BEV treatment
Paper: Genetic variants in CCL5 and CCR5 genes and serum VEGF-A levels predict efficacy of bevacizumab in metastatic colorectal cancer patients. Mitsukuni Suenaga, et al. Int J Cancer. ;144(10):2567-2577. PMC7497849, F3
Possible Homo sapiens genes, matched automatically to the figure's text: KLF13, CCL3, CCR5, VEGFA
Possible Mus musculus genes, matched automatically to the figure's text: Klf13, Ccl3, Ccr5, Vegfa, Src, Hif1a

Caption: CCL5-VEGF-A signaling pathway in BEV treatment. RANTES, Regulated upon Activation Normal T cell Expressed and Secreted; MIP-1-alpha or -beta, macrophage inflammatory protein 1-alpha or beta; HRE, Hypoxia-response element; EPC, endothelial progenitor cell.
